# Inositol monophosphatase 3 (gene IMPAD1, UniProt Q2KJ53, BMDBP00487)

Organism: Bos taurus
Type: enzyme
EC: 3.1.3.7
General function: Carbohydrate transport and metabolism
Specific function: May play a role in the formation of skeletal elements derived through endochondral ossification, possibly by clearing adenosine 3',5'-bisphosphate produced by Golgi sulfotransferases during glycosaminoglycan sulfation.

## Pathways
Myo-inositol biosynthesis; Myo-inositol from D-glucose 6-phosphate: step 2/2; Polyol metabolism

## Associated metabolites
Myoinositol; Magnesium